Pathway figure: Whole Transcriptome Analysis Using Next-Generation Sequencing of Sterile-Cultured Eisenia andrei for Immune System Research
Paper: Whole Transcriptome Analysis Using Next-Generation Sequencing of Sterile-Cultured Eisenia andrei for Immune System Research. Yoshikazu Mikami, et al. PLoS One. 2015;10(2):e0118587. PMC4338202, Fig 5
Candidate Homo sapiens genes, from OCR of the figure and alias matching: TLR6, TLR2, TIRAP, MYD88, IRAK1

Caption: The red boxes indicate BLAST hits against the NR protein database.
